Pyruvate fermentation to lactate in Streptococcus equi subsp. zooepidemicus (strain MGCS10565)

Class: Fermentation

Sub-pathway: (S)-lactate from pyruvate
Step 1 of 1: L-lactate dehydrogenase, gene ldh (Sez_1022), UniProt B4U309, EC 1.1.1.27
  (S)-lactate + NAD(+) = pyruvate + NADH + H(+) [RHEA:23444]
  Regulation: Allosterically activated by fructose 1,6-bisphosphate (FBP).
  Location: Cytoplasm
  Function: Catalyzes the conversion of lactate to pyruvate.
  Evidence for the pathway: by sequence model
